Caption: Danger signals and host defense mechanisms. Danger signals are detected via pattern recognition receptors (PRRs) to prepare defensive responses. PRRs can be classified into two main groups, membrane associated and cytosolic. NOD-like receptors (NLRs) are cytosolic PRRs, and can detect diverse ligands including ATP, fatty acids and amyloid β. NLRP3, one of the best characterized NLRs, forms large multiprotein complexes termed inflammasomes. However, the mechanism by which the NLRP3 inflammasome detects such diverse ligands is unclear. Shown in this figure is the pathway for regulation of IL-1β. Danger signals such as PAMPs are detected by TLRs and induce the synthesis of pro-IL-1β. Pro-IL-1β is processed by the oligomerized NLRP3 complex leading to secretion of IL-1β. Although psychological stress is known to increase plasma levels of IL-1β, the mechanism by which psychological stress is detected by the innate immune system is not known. Abbreviations: AIM, absent in melanoma; DAI, DNA-dependent activator of interferon (IFN)-regulatory factors; IPAF, ICE-protease activating factor; NLRP, NLR family, pyrin domain-containing; NOD, nucleotide-binding oligomerization domain.
Paper: The inflammasome: Pathways linking psychological stress, depression, and systemic illnesses. Masaaki Iwata, et al. Brain Behav Immun. ;31:105-114. PMC4426992, F1
Pathway figure: Danger signals and host defense mechanisms
